Organism: Homo sapiens
Source: Phosphatome, family

Members (5):
- FIG4, INPP5F, SACM1L, SYNJ1, SYNJ2

Category: Sac